acetaldehyde biosynthesis I

1 reaction in ModelSEED biochemistry, ordered through shared intermediates.

1. ethanol:NAD+ oxidoreductase (rxn00543): NAD + Ethanol <=> NADH + H+ + Acetaldehyde. EC 1.1.1.1, 1.1.1.71; dG'0 4.6 +/- 2.1 kcal/mol (openTECR)

Classes: Acetaldehyde Biosynthesis; Ethanol Degradation; Sucrose Degradation; Fermentation to Lactate; Alcohol Degradation; Pyruvate Fermentation to Ehanol; Fermentation to Acetate; Fermentation of Pyruvate; Fermentation to Short-Chain Fatty Acids; Fermentation to Alcohols; Sugar Alcohol Degradation; Amine and Polyamine Degradation; ; Sugar Degradation; Sugar Derivative Degradation; Carboxylate Degradation; Carbohydrate Degradation; Generation of Precursor Metabolite and Energy; Secondary Metabolite Degradation; Carbohydrate Biosynthesis; Degradation/Utilization/Assimilation

Contained in: pyruvate fermentation to ethanol II; ethanol degradation I; pyruvate fermentation to ethanol I; ethanol degradation II; pyruvate fermentation to ethanol III; acetylene degradation; ethanolamine utilization; chitin degradation to ethanol; superpathway of fermentation (Chlamydomonas reinhardtii); mixed acid fermentation; superpathway of Clostridium acetobutylicum solventogenic fermentation; hexitol fermentation to lactate, formate, ethanol and acetate